Relations of Homo sapiens GSTT2B in Comparative Toxicogenomics Database, through Pathway Commons

GSTT2B is affected by Acetylglucosamine [PMID 18047607]; aflatoxin B1 [PMID 27153756]; ivermectin [PMID 32959892]; valproic acid [PMID 29154799].